# Keishininjinto
KEGG drug D06948

Properties:
  Component: Cinnamon bark, Glycyrrhiza, Ginseng, Processed ginger, (Atractylodes rhizome | Atractylodes lancea rhizome)

Efficacy:
  Analgesic, Anti-inflammatory

Classification:
  Therapeutic category of drugs in Japan > 5  Crude drugs and Chinese medicine formulations > 52  Traditional Chinese medicines > 520  Traditional Chinese medicines > 5200  Traditional Chinese medicines
  Classification of Japanese OTC drugs > Kampo preparations > 78 Kampo formulas (210 formulas)
  Risk category of Japanese OTC drugs > Second-class OTC drugs > TCM formulas > Keishininjinto
  Traditional Chinese Medicine in Japan > Formulas > Diaphoretic formulas > Diaphoretic dformulas pungent in flavor and warm in property
  Traditional Chinese Medicine in Japan > Formulas > Formulas for stomach > Antidiarrheal and antiemetic formulas
  Traditional Chinese Medicine in Japan > Formulas > Formulas for warming the interior > Formulas for warming the interior

Comment:
  Therapeutic category: 5200
  Product: D06948<JP>

Cross-references:
  PubChem: 51091290
